EC 1.14.19.53: all-trans-retinol 3,4-desaturase

Reaction catalysed:
- all-trans-retinol + 2 reduced [adrenodoxin] + O2 + 2 H(+) = all-trans-3,4-didehydroretinol + 2 oxidized [adrenodoxin] + 2 H2O
Other names: CYP27C1
Comments:
- A cytochrome P450 (heme thiolate) enzyme found in vertebrates.
- The enzyme is also active with retinal and retinoic acid.
Class: Oxidoreductases (EC 1.-.-.-) > Acting on paired donors, with incorporation or reduction of molecular oxygen. The oxygen incorporated need not be derived from O2 (EC 1.14.-.-) > With oxidation of a pair of donors resulting in the reduction of molecular oxygen to two molecules of water (EC 1.14.19.-)
Rhea reactions: all-trans-retinol + 2 reduced [adrenodoxin] + O2 + 2 H(+) = all-trans-3,4-didehydroretinol + 2 oxidized [adrenodoxin] + 2 H2O (RHEA:50292)
Cofactors recorded on its proteins: heme (3)
Pathways recorded on its proteins:
- [Isoform 2] (1)

Swiss-Prot proteins (3 in 3 organisms):
- Aquarana catesbeiana (American bullfrog) (Rana catesbeiana): cyp27c1 (P0DOX0)
- Danio rerio (Zebrafish) (Brachydanio rerio): cyp27c1 (A8WGA0)
- Homo sapiens (Human): CYP27C1 (Q4G0S4)
